A glycan

[Properties]
Mass: 3013.8
Composition: (Gal)4 (GlcNAc)7 (LFuc)3 (Man)3

The glycan described above: (Gal)4 (GlcNAc)7 (LFuc)3 (Man)3
KEGG glycan G03683

[Cross-references]
CCSD
GlyTouCan: G04719BG
JCGGDB: JCGG-STR010358
